Organism: Homo sapiens

Steps in order:

1. Binding of GRB2 to GAB1
Reaction: GAB1 + GRB2-1 => GRB2:GAB1
Takes place in: cytosol
GRB2 (Growth factor receptor-bound protein 2) binds to GAB1 (GRB2-associated binding protein 1).
Where:
  GRB2:GAB1 = complex of GAB1, GRB2-1
References, PMID: 12766170, 10913131
Next: step 2, step 6
Leads on, in another pathway, to: Binding of PIK3 regulatory alpha subunit to GRB2:GAB1

2. GRB2:GAB1 binds to phosphorylated EGFR
Reaction: GRB2:GAB1,GRB2:GAB1:PIP3 [cytosol] + EGF-like ligands:p-6Y EGFR dimer [plasma membrane] => GAB1:GRB2-EGF-Phospho-EGFR dimer [plasma membrane]
The regulatory subunit of PIK3 mediates the association of GAB1 and receptor protein-tyrosine kinases such as the EGF receptor, which can phosphorylate GAB1. It appears that the PIK3 regulatory subunit acts as an adaptor protein allowing GAB1 to serve as a substrate for several tyrosine kinases.
Where:
  GRB2:GAB1,GRB2:GAB1:PIP3 = any of GRB2:GAB1, GRB2:GAB1:PIP3
  GRB2:GAB1:PIP3 = complex of GRB2:GAB1, PIP3
  PIP3 = 1-phosphatidyl-1D-myo-inositol 3,4,5-trisphosphate(7-)
  EGF-like ligands:p-6Y EGFR dimer = complex of 2 EGF-like ligands, 2 p-6Y-EGFR
  EGF-like ligands = any of EGF, TGFA(40-89), AREG(101-187), EPGN(23-154), BTC(32-111), EREG(63-108), HBEGF(63-148)
  p-6Y-EGFR: with O4'-phospho-L-tyrosine at 1016, O4'-phospho-L-tyrosine at 1069, O4'-phospho-L-tyrosine at 1092, O4'-phospho-L-tyrosine at 1110, O4'-phospho-L-tyrosine at 1172, O4'-phospho-L-tyrosine at 1197
  GAB1:GRB2-EGF-Phospho-EGFR dimer = complex of GRB2:GAB1,GRB2:GAB1:PIP3, EGF-like ligands:p-6Y EGFR dimer
References, PMID: 9356464
Follows, from another pathway: EGFR autophosphorylation; Phosphorylation of EGFR by SRC kinase
Next: step 3

3. GAB1 phosphorylation by EGFR kinase
Reaction: GAB1:GRB2-EGF-Phospho-EGFR dimer [plasma membrane] + 5 ATP [cytosol] => GRB2:Phospho GAB1-EGF-Phospho-EGFR dimer [plasma membrane] + 5 ADP [cytosol]
Catalyst: GAB1:GRB2-EGF-Phospho-EGFR dimer [plasma membrane], transmembrane receptor protein tyrosine kinase activity (active unit: p-6Y-EGFR) (EC 2.7.10.1)
EGFR kinase phosphorylates the phosphorylation sites tyrosine 627 and 659 on GAB1
Where:
  GRB2:Phospho GAB1-EGF-Phospho-EGFR dimer = complex of GRB2:p-5Y-GAB1,GRB2:p-5Y-GAB1:PIP3, EGF-like ligands:p-6Y EGFR dimer
  GRB2:p-5Y-GAB1,GRB2:p-5Y-GAB1:PIP3 = any of GRB2:Phospho-GAB1, GRB2:p-5Y-GAB1:PIP3
  GRB2:Phospho-GAB1 = complex of GRB2-1, p-5Y-GAB1
  p-5Y-GAB1: with O4'-phospho-L-tyrosine at 627, O4'-phospho-L-tyrosine at 659, O4'-phospho-L-tyrosine at 447, O4'-phospho-L-tyrosine at 472, O4'-phospho-L-tyrosine at 589
  GRB2:p-5Y-GAB1:PIP3 = complex of PIP3, GRB2:Phospho-GAB1
References, PMID: 15231819, 9890893
Next: step 4, step 7

4. PI3K binds to EGF:EGFR:GRB2:GAB1
Reaction: GRB2:Phospho GAB1-EGF-Phospho-EGFR dimer [plasma membrane] + PIK3CA:PIK3R1 [cytosol] => EGF-like ligands:p-6Y-EGFR:GRB2:p-5Y-GAB1:PI3K [plasma membrane]
The Src homology 2 (SH2) domain of the phosphatidylinositol 3-kinase (PIK3) regulatory subunit (PIK3R1, i.e. PI3Kp85) binds to GAB1 in a phosphorylation-independent manner. GAB1 serves as a docking protein which recruits a number of downstream signalling proteins. PIK3R1 can bind to either GAB1 or phosphorylated GAB1(Rodrigues et al. 2000, Onishi-Haraikawa et al. 2001). In unstimulated cells, PI3K class IA exists as an inactive heterodimer of a p85 regulatory subunit (encoded by PIK3R1, PIK3R2 or PIK3R3) and a p110 catalytic subunit (encoded by PIK3CA, PIK3CB or PIK3CD). Binding of the iSH2 domain of the p85 regulatory subunit to the ABD and C2 domains of the p110 catalytic subunit both stabilizes p110 and inhibits its catalytic activity. This inhibition is relieved when the SH2 domains of p85 bind phosphorylated tyrosines on activated RTKs or their adaptor proteins. Binding to membrane-associated receptors brings activated PI3K in proximity to its membrane-localized substrate, PIP2 (Mandelker et al. 2009, Burke et al. 2011).
Where:
  PIK3CA:PIK3R1 = complex of PIK3CA, PIK3R1
  EGF-like ligands:p-6Y-EGFR:GRB2:p-5Y-GAB1:PI3K = complex of GRB2:Phospho GAB1-EGF-Phospho-EGFR dimer, PIK3CA:PIK3R1
References, PMID: 10648629, 19805105, 21827948, 11606067
Next: step 5
Leads on, in another pathway, to: PI3K phosphorylates PIP2 to PIP3

5. PI3K converts phosphatidylinositol-4,5-bisphosphate (PIP2) to phosphatidylinositol-3,4,5-trisphosphate (PIP3)
Reaction: PIP2 [plasma membrane] + ATP [cytosol] => PIP3 [plasma membrane] + ADP [cytosol]
Catalyst: EGF-like ligands:p-6Y-EGFR:GRB2:p-5Y-GAB1:PI3K [plasma membrane], 1-phosphatidylinositol-4,5-bisphosphate 3-kinase activity (active unit: PIK3CA) (EC 2.7.1.153)
The kinase activity of PIK3 mediates the phosphorylation of PIP2 to form PIP3
Where:
  PIP2 = 1-phosphatidyl-1D-myo-inositol 4,5-bisphosphate(5-)
References, PMID: 10648629
Next: step 6

6. GAB1 binds phosphatidylinositol-3,4,5-trisphosphate
Reaction: GRB2:GAB1 [cytosol] + PIP3 [plasma membrane] => GRB2:GAB1:PIP3 [plasma membrane]
The pleckstrin homology (PH) domain of GAB1 binds to PIP3 and can target GAB1 to the plasma membrane in response to EGF stimulation. This mechanism provides a positive feedback loop with respect to PI3K activation, to enhance EGFR signalling.
References, PMID: 10648629
Next: step 2

7. Activation of SHP2 through the binding to phospho-Gab1
Reaction: GRB2:Phospho GAB1-EGF-Phospho-EGFR dimer [plasma membrane] + PTPN11 [cytosol] => SHP2-GRB2:Phospho GAB1-EGF-Phospho-EGFR dimer [plasma membrane]
The SH2 domains repress phosphatase activity of SHP2. Binding of these domains to phosphotyrosine-containing proteins relieves this autoinhibition, possibly by inducing a conformational change in the enzyme.
Where:
  SHP2-GRB2:Phospho GAB1-EGF-Phospho-EGFR dimer = complex of GRB2:Phospho GAB1-EGF-Phospho-EGFR dimer, PTPN11
References, PMID: 14701753, 11323411
Next: step 10, step 9, step 8, step 11

8. Dephosphorylation of PAG by SHP2
Reaction: p-Y317-PAG1 [plasma membrane] + H2O [cytosol] => PAG1 [plasma membrane] + Pi [cytosol]
Catalyst: SHP2-GRB2:Phospho GAB1-EGF-Phospho-EGFR dimer [plasma membrane], non-membrane spanning protein tyrosine phosphatase activity (active unit: PTPN11) (EC 3.1.3.48)
Dephosphorylation of CBP/PAG negatively regulates the recruitment of the Src inhibiting kinase, Csk. Src is not negatively regulated by phosphorylation by Csk.
Where:
  p-Y317-PAG1: with O4'-phospho-L-tyrosine at 317
References, PMID: 14967142
Next: step 9

9. Sustained activation of SRC kinase by SHP2
Reaction: H2O [cytosol] + Paxillin:CSK:Src complex [plasma membrane] => PXN:MyrG-SRC [plasma membrane] + Pi [cytosol] + CSK [plasma membrane]
Catalyst: SHP2-GRB2:Phospho GAB1-EGF-Phospho-EGFR dimer [plasma membrane], non-membrane spanning protein tyrosine phosphatase activity (active unit: PTPN11) (EC 3.1.3.48)
SHP2 can dephosphorylate paxillin, which leads to CSK dissociation from the paxillin-SRC complex and SRC activation. SRC is an SHP2 effector in EGF-stimulated ERK activation and cell migration.
Where:
  Paxillin:CSK:Src complex = complex of p-Y-PXN, p(Y530)-SRC, CSK
  p-Y-PXN: with O4'-phospho-L-tyrosine
  p(Y530)-SRC: with O4'-phospho-L-tyrosine at 530, N-myristoylglycine at 2
  PXN:MyrG-SRC = complex of MyrG-SRC, PXN
  MyrG-SRC: with N-myristoylglycine at 2
References, PMID: 15574420, 14665621

10. SHP2 dephosphorylates Tyr 992 on EGFR
Reaction: H2O [cytosol] + SHP2-GRB2:Phospho GAB1-EGF-Phospho-EGFR dimer [plasma membrane] => Pi [cytosol] + EGF-like ligands:p-5Y-EGFR:GRB2:p-5Y-GAB1:SHP2 [plasma membrane]
Catalyst: SHP2-GRB2:Phospho GAB1-EGF-Phospho-EGFR dimer [plasma membrane], non-membrane spanning protein tyrosine phosphatase activity (active unit: PTPN11) (EC 3.1.3.48)
The tyrosine-protein phosphatase SHP2 is a positive effector of EGFR signalling. SHP2 inhibits the tyrosine-dependent translocation of RasGAP (catalyses Ras inactivation) to the plasma membrane, thereby keeping it away from Ras-GTP (its substrate). This inhibition is achieved by the dephosphorylation of a RasGAP binding site on the EGF receptor.
Where:
  EGF-like ligands:p-5Y-EGFR:GRB2:p-5Y-GAB1:SHP2 = complex of EGF-like ligands:Phospho-EGFR (-Y992) dimer, GRB2:p-5Y-GAB1,GRB2:p-5Y-GAB1:PIP3, PTPN11
  EGF-like ligands:Phospho-EGFR (-Y992) dimer = complex of 2 EGF-like ligands:Phospho-EGFR (- Y992)
  EGF-like ligands:Phospho-EGFR (- Y992) = complex of EGF-like ligands, p-4Y-EGFR
  p-4Y-EGFR: with O4'-phospho-L-tyrosine at 1092, O4'-phospho-L-tyrosine at 1172, O4'-phospho-L-tyrosine at 1197, O4'-phospho-L-tyrosine at 1110
References, PMID: 14560030

11. Dephosphorylation of Gab1 by SHP2
Reaction: 3 H2O [cytosol] + SHP2-GRB2:Phospho GAB1-EGF-Phospho-EGFR dimer [plasma membrane] => EGF-like ligands:p-6Y-EGFR:GRB2:p-Y627,659-GAB1:SHP2 [plasma membrane] + 3 Pi [cytosol]
Catalyst: SHP2-GRB2:Phospho GAB1-EGF-Phospho-EGFR dimer [plasma membrane], non-membrane spanning protein tyrosine phosphatase activity (active unit: PTPN11) (EC 3.1.3.48)
Phosphorylated GAB1 can bind PI3 kinase by its regulatory alpha subunit. SHP2 dephosphorylation of the tyrosine residues 447, 472 and 589 on GAB1 means PI3 kinase can no longer bind to the complex in the plasma membrane and cannot be activated.
Where:
  EGF-like ligands:p-6Y-EGFR:GRB2:p-Y627,659-GAB1:SHP2 = complex of GRB2:p-Y627,Y659-GAB1,GRB2:p-Y627,Y659-GAB1:PIP3, PTPN11, EGF-like ligands:p-6Y EGFR dimer
  GRB2:p-Y627,Y659-GAB1,GRB2:p-Y627,Y659-GAB1:PIP3 = any of GRB2:Phospho-GAB1(partially dephosphorylated), GRB2:p-GAB1(partially dephosphorylated):PIP3
  GRB2:Phospho-GAB1(partially dephosphorylated) = complex of p-Y627,Y659-GAB1, GRB2-1
  p-Y627,Y659-GAB1: with O4'-phospho-L-tyrosine at 627, O4'-phospho-L-tyrosine at 659
  GRB2:p-GAB1(partially dephosphorylated):PIP3 = complex of PIP3, GRB2:Phospho-GAB1(partially dephosphorylated)
References, PMID: 10734310

Genes (17): AREG, BTC, CSK, EGF, EGFR, EPGN, EREG, GAB1, GRB2, HBEGF, PAG1, PIK3CA, PIK3R1, PTPN11, PXN, SRC, TGFA

These steps make up the pathway: GAB1 signalosome
Reactome R-HSA-180292

Part of: Signaling by EGFR

GAB1 is recruited to the activated EGFR indirectly, through GRB2. GAB1 acts as an adaptor protein that enables formation of an active PIK3, through recruitment of PIK3 regulatory subunit PIK3R1 (also known as PI3Kp85), which subsequently recruits PIK3 catalytic subunit PIK3CA (also known as PI3Kp110). PIK3, in complex with EGFR, GRB2 and GAB1, catalyzes phosphorylation of PIP2 and its conversion to PIP3, which leads to the activation of the AKT signaling.
References, PMID: 15550174